IolR regulon
Arthrobacter sp. FB24, RegPrecise 3

Biological process: Inositol utilization
Regulator family: GntR/Others
Regulator locus tag: Arth_0836
Regulog: IolR - Micrococcineae
Regulator type: Transcription factor
Size: 17 genes in 5 operons
Method: comparative genomics reconstruction; positions are relative to the first gene's start codon

Regulated operons:
Operon yodA
  Site: AGCAGGTCAGGACAAACT at -33 (score 4.7)
  yodA (Arth_0819): Putative 4-Oxalocrotonate tautomerase
Operon iolTA-iolTB-iolTC-oxiD-oxiA
  Site: CTAATGTCAGGACAAACT at -165 (score 5.3)
  iolTA (Arth_0830): Inositol ABC transport system sugar-binding protein
  iolTB (Arth_0831): Inositol ABC transport system permease protein
  iolTC (Arth_0832): Inositol ABC transport system ATP-binding protein
  oxiD (Arth_0833): putative myo-inositol 2-dehydrogenase
  oxiA (Arth_0834): putative myo-inositol 2-dehydrogenase
Operon iolR-iolB
  Site: AGTATGTCCTATCAAGAG at -84 (score 4.4)
  iolR (Arth_0836): Inositol utilization transcriptional regulator, GntR family
  iolB (Arth_0835): 5-deoxy-glucuronate isomerase (EC 5.3.1.-)
Operon iolC-iolJ-iolD-iolA-iolE-iolG-iolH-iolT
  Sites: AATATGTCAGTACAAACC at -49 (score 4.8); CCTTTGACAGGACAATAA at -33 (score 4.4)
  iolC (Arth_0820): 5-keto-2-deoxygluconokinase (EC 2.7.1.92)
  iolJ (Arth_0821): 5-keto-2-deoxy-D-gluconate-6 phosphate aldolase (EC 4.1.2.29)
  iolD (Arth_0822): Epi-inositol hydrolase (EC 3.7.1.-)
  iolA (Arth_0823): Methylmalonate-semialdehyde dehydrogenase (EC 1.2.1.27)
  iolE (Arth_0824): Inosose dehydratase (EC 4.2.1.44)
  iolG (Arth_0825): Myo-inositol 2-dehydrogenase (EC 1.1.1.18)
  iolH (Arth_0826): myo-inositol catabolism sugar-phosphate epimerase
  iolT (Arth_0827): Myo-inositol transporter, MFS family
Operon iolX
  Site: TGTTTGTTCTAACATAAG at -66 (score 4.6)
  iolX (Arth_1058): Myo-inositol 2-dehydrogenase
